Left side:
- a 3'-end uridylyl-adenosine-RNA: GENERIC:17386; reactive part 3'-terminal pUpA residue (CHEBI:176518)
Right side:
- a 3'-end 2',3'-cyclophospho-uridine-RNA: GENERIC:17385; reactive part 3'-terminal uridine 2',3'-cyclic phosphate residue (CHEBI:85644)
- adenosine: CHEBI:16335; formula C10H13N5O4, charge 0; SMILES Nc1ncnc2c1ncn2[C@@H]1O[C@H](CO)[C@@H](O)[C@H]1O
Reaction SMILES (left to right): *P(=O)([O-])OC[C@H]1O[C@@H](N2C=CC(=O)NC2=O)[C@H](O)[C@@H]1OP(=O)([O-])OC[C@H]1O[C@@H](N2C=NC3=C(N)N=CN=C32)[C@H](O)[C@@H]1O>>*P(=O)([O-])OC[C@H]1O[C@@H](N2C=CC(=O)NC2=O)[C@@H]2OP(=O)([O-])O[C@@H]21.NC1=C2N=CN([C@@H]3O[C@H](CO)[C@@H](O)[C@H]3O)C2=NC=N1
Status: approved, chemically balanced.

Enzymes curated in Swiss-Prot (6 proteins, 6 organisms):
- Homo sapiens (Human): USB1, U6 snRNA phosphodiesterase 1 (Q9BQ65; physiological direction left-to-right; experimental; PMID:23190533, PMID:30215753)
- Bos taurus (Bovine): USB1, U6 snRNA phosphodiesterase 1 (Q0II50; physiological direction left-to-right; by similarity)
- Danio rerio (Zebrafish) (Brachydanio rerio): usb1, U6 snRNA phosphodiesterase 1 (Q6DEF6; physiological direction left-to-right; by similarity)
- Mus musculus (Mouse): Usb1, U6 snRNA phosphodiesterase 1 (Q91W78; physiological direction left-to-right; by similarity)
- Rattus norvegicus (Rat): Usb1, U6 snRNA phosphodiesterase 1 (Q5I0I5; physiological direction left-to-right; by similarity)
- Xenopus laevis (African clawed frog): usb1, U6 snRNA phosphodiesterase 1 (Q7ZYI9; physiological direction left-to-right; by similarity)

Literature: PMID:30215753

These participants make up RHEA:67896: a 3'-end uridylyl-adenosine-RNA = a 3'-end 2',3'-cyclophospho-uridine-RNA + adenosine
